TWF1: innate immunity interactions
Curated in InnateDB. Organism: Homo sapiens.

APP physically associates with TWF1 (physical association). protein array, PMID 21832049